Organism: Bacteroides ovatus ATCC 8483
Source: RegPrecise 3
Regulator type: RNA regulatory element
Size: 10 genes in 2 operons
Method: comparative genomics reconstruction; positions are relative to the first gene's start codon

Regulated operons:
Operon omp_thi-pnuT-tnr3
  Element: GATTCACTGGTAGGG... at -99 (score 64.5)
  omp_thi (BACOVA_03026): Predicted thiamin-specific outer membrane transporter, TonB-dependent
  pnuT (BACOVA_03025): Predicted thiamin transporter PnuT
  tnr3 (BACOVA_03024): Thiamin pyrophosphokinase (EC 2.7.6.2)
Operon thiS-thiE-thiG-thiC-thiH-thiF-thiE1
  Element: CGTAAAGACAAAGGG... at -80 (score 66.1)
  thiS (BACOVA_02361): Sulfur carrier protein ThiS
  thiE (BACOVA_02360): Thiamin-phosphate pyrophosphorylase (EC 2.5.1.3)
  thiG (BACOVA_02359): Thiazole synthase
  thiC (BACOVA_02358): Phosphomethylpyrimidine synthase
  thiH (BACOVA_02357): 2-iminoacetate synthase (EC 1.3.99.n2)
  thiF (BACOVA_02356): Sulfur carrier protein adenylyltransferase ThiF
  thiE1 (BACOVA_02355): Thiamin-phosphate pyrophosphorylase (EC 2.5.1.3)

Regulon: TPP regulon
Biological process: Thiamine biosynthesis
Effector: Thiamine pyrophosphate
Regulator family: RF00059
Regulog: TPP - Bacteroidaceae
